Mir142hg (MGI:MGI:1925841)
Organism: Mus musculus
Type: Gene Ontology causal activity model

Annotated activities:
- Mir142hg acts causally upstream of or within dendritic cell homeostasis [mutant phenotype: PMID 23212522]